Vicious cycle of pro-inflammatory effect of pyroptosis in DKD
New Insights into the Mechanisms of Pyroptosis and Implications for Diabetic Kidney Disease. Jinwen Lin, et al. Int J Mol Sci. 2020 Oct;21(19):7057. PMC7583981, F4

The vicious cycle of pro-inflammatory effect of pyroptosis in DKD. Components of the diabetic milieu act on kidney cells to activate pyroptosis regulation pathway, releasing the pro-inflammatory cytokines, IL-1β and IL-18. They result in renal infiltration by recruiting circulating inflammatory cells through chemokines and adhesion molecules, which amplifies the inflammatory process in the kidney, finally resulting in development and progression of DKD. AGEs, advanced glycosylation end products; ROS, reactive oxygen species; DKD, diabetic kidney disease.

Candidate Homo sapiens genes, from OCR of the figure and alias matching: CXCL1, CXCL2, CXCL10, CXCL9, CXCL6, CXCL11, CXCL5, CXCL14, CXCL3, CXCL8, PF4, PPBP, CXCL12, CXCL13, IL1B, IL18
